MNXR123018: RXN-9833.c

Reaction: 4-hydroxybenzoyl-acetate + 3 H(+) + AMP + 2 phosphate = CO2 + 4'-hydroxyacetophenone + ATP + 2 H2O
Mass and charge balanced.

The same reaction in each source database:
- MetaCyc RXN-9833: 4-hydroxyacetophenone + CO2 + ATP + 2 H2O => 3 H+ + 4-hydroxybenzoyl-acetate + AMP + 2 phosphate
- ModelSEED rxn25872 (RXN-9833.c): 2 H2O + ATP + CO2 + 4'-Hydroxyacetophenone = 2 Phosphate + AMP + 4 H+ + 4-hydroxybenzoyl-acetate
